EC 2.3.1.85: fatty-acid synthase (BRENDA) (part 4 of 5)
Reaction: acetyl-CoA + n malonyl-CoA + 2n NADPH + 2n H+ = a long-chain fatty acid + (n+1) CoA + n CO2 + 2n NADP+

Post-translational modification:
- phosphoprotein (condensing activities of the Mycobacterium tuberculosis type II fatty acid synthase are differentially regulated by phosphorylation); Mycobacterium tuberculosis [Molle 2006]

Variants:
- dissection of the enzyme into condensing, processing and terminating parts, engineering and reassembly to generate new polyketide synthase-like modules as well as bimodular constructs. The reengineered modules resemble all four common types of polyketide synthases; Mus musculus [Rittner 2019]
- engineering of a enzyme containing one wild-type subunit and one subunit comprised by mutations in all seven functional domains. Mutant enzyme is active; Rattus norvegicus [Joshi 2003]
- enzyme knockout mutants, heterozygous mutant animals are ostensibly normal, with about 50% reduction in enzyme mRNA and 35% reduction in enzyme activity. Partial haploid insufficieny in heterozygous animals, most embryos die at various stages of development. No production of enzyme homozygous mutant animals; Mus musculus [Chirala 2003]
- expression of a didomain subconstruct KS-MAT (2?853), bearing a beto-ketoacyl synthase KS knockout C161G and malonyl/acetyltransferase MAT; Mus musculus [Rittner 2018]
- A2419L (97% reduction of thioesterase activity); Homo sapiens [Chakravarty 2004]
- A2419M (92% reduction of thioesterase activity); Homo sapiens [Chakravarty 2004]
- C161A (no beta-ketoacyl synthase activity); Rattus norvegicus [Rangan 1998]
- C161Q (mutation of ketoacyl synthase, less conformational variability than wild-type); Rattus norvegicus [Asturias 2005]
- C161T (defective in beta-ketoacyl synthase, no overall fatty acid synthase activity); Rattus norvegicus [Witkowski 1996]
- D2553A/G2559S/M2600W (in addition to G2559S/M2600W, mutation in ketoacyl synthase domain KS, mutation increases the fraction of long chain acyl-CoA produced); Corynebacterium ammoniagenes [Rossini 2018]
- D2553N/G2559S/M2600W (in addition to G2559S/M2600W, mutation in ketoacyl synthase domain KS, mutation increases the fraction of long chain acyl-CoA produced); Corynebacterium ammoniagenes [Rossini 2018]
- D2556A/G2559S/M2600W (in addition to G2559S/M2600W, mutation in ketoacyl synthase domain KS, mutation increases the fraction of long chain acyl-CoA produced); Corynebacterium ammoniagenes [Rossini 2018]
- F2371W (20% reduction of thioesterase activity); Homo sapiens [Chakravarty 2004]
- F2423A (67% reduction of thioesterase activity); Homo sapiens [Chakravarty 2004]
- F2423W (24% reduction of thioesterase activity); Homo sapiens [Chakravarty 2004]
- G1886F (beta-ketoreductase activity, 130fold increase in Km-value); Rattus norvegicus [Witkowski 2004]
- G1888A (beta-ketoreductase activity, 25fold increase in Km-value); Rattus norvegicus [Witkowski 2004]
- G1888A (mutation of beta-ketoacyl reductase, less conformational variability than wild-type); Rattus norvegicus [Asturias 2005]
- G2559S/D2622A/M2600W (in addition to G2559S/M2600W, mutation in ketoacyl synthase domain KS, mutant is most efficient in C8-CoA production but impaired in activity); Corynebacterium ammoniagenes [Rossini 2018]
- G2559S/M2600W (mutant produces produces a bimodal spectrum of C8- and C14/C16-CoA in vitro); Corynebacterium ammoniagenes [Rossini 2018]
- G2559S/N2621D/M2600W (in addition to G2559S/M2600W, mutation in ketoacyl synthase domain KS, mutant is most efficient in C8-CoA production but impaired in activity); Corynebacterium ammoniagenes [Rossini 2018]
- I2250W (97% reduction of thioesterase activity); Homo sapiens [Chakravarty 2004]
- K1699A specific activity is 10% of wild-type value; Homo sapiens [Carlisle-Moore 2005]
- K1699Q specific activity is 7.5% of wild-type value; Homo sapiens [Carlisle-Moore 2005]
- K2426A (99% reduction of thioesterase activity); Homo sapiens [Chakravarty 2004]
- K326A (defective in beta-ketoacyl synthase, no overall fatty acid synthase activity); Rattus norvegicus [Witkowski 1996]
- K326A (mutation of ketoacyl synthase, less conformational variability than wild-type); Rattus norvegicus [Asturias 2005]
- K326A (no beta-ketoacyl synthase activity); Rattus norvegicus [Rangan 1998]
- N2557E/G2559S/M2600W (in addition to G2559S/M2600W, mutation in ketoacyl synthase domain KS, mutant is most efficient in C8-CoA production but impaired in activity); Corynebacterium ammoniagenes [Rossini 2018]
- R1508A (similar activity as wild-type in overall reaction, analysis of partial reactions); Rattus norvegicus [Witkowski 2004]
- R1508D (14% of wild-type activity in overall reaction, analysis of partial reactions); Rattus norvegicus [Witkowski 2004]
- R1508K (58% of wild-type activity in overall reaction, analysis of partial reactions); Rattus norvegicus [Witkowski 2004]
- R606A (active site mutant of didomain construct. The specificity constant for malonyl-CoA is 40fold smaller than the wild-type constant); Mus musculus [Rittner 2018]
- R606A (reduced malonyl/acetyltransferase activity, increased transacylase activity, 16000fold increased selectivity for acetyl-CoA, 8.5fold increase of Km for malonyl-CoA); Rattus norvegicus [Rangan 1997]
- R606K (reduced malonyl/acetyltransferase activity, increased transacylase activity, 16fold increased selectivity for acetyl-CoA); Rattus norvegicus [Rangan 1997]
- S2151A inactive enzyme; Homo sapiens [Carlisle-Moore 2005]
- S215A (defective in acyl carrier protein); Rattus norvegicus [Witkowski 1996]
- S2302A (mutation of thioesterase, less conformational variability than wild-type); Rattus norvegicus [Asturias 2005]
- S2422A (7% reduction of thioesterase activity); Homo sapiens [Chakravarty 2004]
- S36T mutant in acyl carrier protein, mutant is incapable of undergoing phosphopantetheinylation. The S36T mutant is a weaker inhibitor of the fatty acid synthase than holo-acyl carrier protein, suggesting that the prostheticgroup of the acyl carrier protein contributes directly to its inhibitory characteristics at high concentrations; Escherichia coli [Yu 2011]
- S518A (no malonyl/acetyltransferase activity); Rattus norvegicus [Rangan 1998]

Subunits:
- alpha2-dimer of multifunctional subunits: each subunit contains up to seven active centres required for palmitate synthesis; Oryctolagus cuniculus [McCarthy 1983, Wakil 1983]
- alpha2-dimer of multifunctional subunits: each subunit contains up to seven active centres required for palmitate synthesis and an acyl carrier site, arranged in three domains; Gallus gallus [Tsukamoto 1983]
- alpha2-dimer of multifunctional subunits: each subunit contains up to seven active centres required for palmitate synthesis and an acyl carrier site, arranged in three domains but dimer is the only catalytically active form of fatty acid synthase; Rattus norvegicus [Stoops 1979, Wakil 1983]
- condensing enzyme activity requires both subunits; Gallus gallus [Wakil 1983, Stoops 1981]
- fatty acid synthetases of vertebrates and yeast are stable enzyme complexes of multifunctional polypeptide chains, the fatty acid synthetases of plants and Escherichia coli consist of non-associated individual enzymes; Rattus norvegicus [Vagelos 1973]
- identical subunits, SDS-PAGE; Corynebacterium ammoniagenes [Stuible 1997]
- structural analysis by electron microscopy, enzyme monomers in the dimeric form adopt a coiled conformation that allows for a variety of intra- and intermonomer functional domain interactions; Rattus norvegicus [Asturias 2005]
- dimer (2 * 220000, SDS-PAGE); Gallus gallus [Stoops 1981]
- dimer (2 * 240000, SDS-PAGE); Columba sp. [Katiyar 1983]
- dimer (2 * 244000, ultracentrifugation in 6 M guanidinium chloride); Rattus norvegicus [Stoops 1979]
- dimer (2 * 250000, SDS-PAGE); Oryctolagus cuniculus [McCarthy 1983]
- dimer (2 identical subunits, SDS-PAGE); Rattus norvegicus [Jenik 1979]
- hexamer (homohexamer); Corynebacterium ammoniagenes [Stuible 1996]

Molecular weight:
- active-site mapping of isolated acetyl/malonyl transferase activity domain; Capra hircus [Mikkelsen 1985]
- amino acid composition; Rattus norvegicus [Stoops 1979]
- molecular weight of fragments after proteolytic cleavage; Columba sp., Oryctolagus cuniculus, Gallus gallus [Puri 1982, McCarthy 1983, Wong 1983, Tsukamoto 1983, Chirala 1997]
- sedimentation coefficients of centrifugation of active enzyme; Rattus norvegicus [Stoops 1979]
- 220000 Da (2 * 220000, SDS-PAGE); Gallus gallus [Stoops 1981]
- 236000 Da (SDS-PAGE); Homo sapiens [Wagle 1999]
- 240000 Da (2 * 240000, SDS-PAGE); Columba sp. [Katiyar 1983]
- 244000 Da (2 * 244000, ultracentrifugation in 6 M guanidinium chloride); Rattus norvegicus [Stoops 1979]
- 250000 Da (2 * 250000, SDS-PAGE); Oryctolagus cuniculus [McCarthy 1983]
- 265000 Da (SDS-PAGE); Homo sapiens [Jayakumar 1995]
- 270000 Da (subunit, SDS-PAGE); Gallus gallus [Wang 2003a]
- 272000 Da (SDS-PAGE); Homo sapiens [Jayakumar 1996]
- 272500 Da (calculated from nucleotide sequence); Homo sapiens [Jayakumar 1995]
- 310000 Da (SDS-PAGE); Rattus norvegicus [Jenik 1979]
- 324900 Da (calculated from nucleotide sequence); Corynebacterium ammoniagenes [Stuible 1996]
- 400000 Da (value above 400000 Da, polymer, SDS-PAGE); Gallus gallus [Wang 2003a]
- 425000 Da (sedimentation equilibrium method); Rattus norvegicus [Stoops 1979]
- 431000 Da (calculated from amino acid sequence); Omphalotus olearius [Antelo 2009]
- 434000 Da (ultracentrifugation in 0.5-0.8 M phosphate buffer); Rattus norvegicus [Stoops 1979]
- 450000 Da; Columba sp. [Muesing 1975]
- 450000 Da (SDS-PAGE); Omphalotus olearius [Antelo 2009]
- 480000 Da (SDS-PAGE); Gallus gallus [Stoops 1981]

pH optimum:
- 6.5-6.7; Homo sapiens [Jayakumar 1995]
- 6.8 (assay at); Gallus gallus, Rattus norvegicus, Columba sp. [Muesing 1975]

Temperature optimum:
- 25 °C (assay at); Rattus norvegicus, Gallus gallus, Columba sp. [Stoops 1979, Muesing 1975, Stoops 1981, Wong 1983]
- 30 °C (assay at); Gallus gallus, Rattus norvegicus, Columba sp. [Muesing 1975]

pH stability:
- 8.4 (inactivation, decreased by 0.2 M KCl or 0.02 mM NADP(H)); Columba sp. [Muesing 1975]

Thermal stability:
- 25 °C (50% loss of activity in dilute, mildly alkaline solution within 3.5 h, high ionic strength together with DTT reactivates); Columba sp. [Muesing 1975]

Stability:
- dissociation of native enzyme leads to loss of activity; Gallus gallus, Mus musculus, Homo sapiens, Rattus norvegicus, Bos taurus, Oryctolagus cuniculus, Canis lupus familiaris, Anser sp., Columba sp. [Wakil 1983]
- dithiothreitol stabilizes; Columba sp. [Muesing 1975]
- foaming leads to surface inactivation; Columba sp. [Muesing 1975]
- low ionic strength leads to dissociation of native enzyme and inactivation; Columba sp. [Muesing 1975]
- phosphate buffer, 0.5 M, reassociates enzyme subunits; Rattus norvegicus [Stoops 1979]

Storage:
- -20°C, at least a month in the presence of DTT; Columba sp. [Muesing 1975]
- -20°C, under nitrogen at least 1-2 months; Columba sp. [Muesing 1975]
- 0°C, inactivation after 12 h, reactivation after 2 h at 25°C in the presence of NADPH, not acetyl-CoA or NADH; Gallus gallus, Mus musculus, Homo sapiens, Rattus norvegicus, Bos taurus, Oryctolagus cuniculus, Canis lupus familiaris, Anser sp., Columba sp. [Wakil 1983]
- 4°C, 90% loss of activity in 8 days with 40% dissociation of native enzyme, incubation at 38°C with 10 mM DTT restores activity; Columba sp. [Muesing 1975]

Organic solvents:
- acetonitrile (up to 10% v/v, stable to); Oryctolagus cuniculus [McCarthy 1983]

Crystal structure:
- high-resolution crystal structure of a large part of human fatty acid synthase that encompasses the tandem domain of beta-oxoacyl synthase KS connected by a linker domain to the malonyltransferase domain MAT, to 2.15 A resolution. Hinge regions that allow for substantial flexibility of the subdomains are defined. The KS domain forms the canonical dimer, and its substrate-binding site geometry differs markedly from that of bacterial homologues but is similar to that of the porcine orthologue. The didomain structure reveals a possible way to generate a small and compact KS domain by omitting a large part of the linker and MAT domains, which could greatly aid in rapid screening of KS inhibitors. In the crystal, the MAT domain exhibits two closed conformations that differ significantly by rigid-body plasticity; Homo sapiens [Pappenberger 2010]
- molecular dynamic simulation based binding free energy calculation and access tunnels analysis. The C16 acyl tail fatty acid, the major product of FAS, fits to the active site on beta-ketoacyl synthase domain better than any other substrates. The geometric shape of active site on beta-ketoacyl synthase domain might explain the product ratio of FAS; Homo sapiens [Cui 2016]
- of thioesterase domain, which comprises two dissimilar subdomains A and B; Homo sapiens [Chakravarty 2004]
- pharmacophore modeling based on crystal structure of 3-oxoacyl-[acyl-carrier-protein] synthase domain, PDB entry 3HHD; Homo sapiens [Zeng 2011]
- structure at 4.5 A resolution. The dimeric synthase adopts an asymmetric X-shaped conformation with two reaction chambers on each side formed by a full set of enzymatic domains required for fatty acid elongation, which are separated by considerable distances; Sus scrofa [Maier 2006]
- structure-based homology modeling based on PDB entry 2uv8; Corynebacterium ammoniagenes [Rossini 2018]
- three-dimensional map of yeast fatty acid synthase at 5.9 A resolution, obtained by electron cryomicroscopy of single particles. Distinct density regions in the reaction chambers next to each of the catalytic domains fitted the substrate-binding acyl carrier protein domain. In each case, this results in the expected distance of about 18 A from the acyl carrier protein substrate-binding site to the active site of the catalytic domains. The multiple, partially occupied positions of the acyl carrier protein within the reaction chamber provide direct structural insight into the substrate-shuttling mechanism. The acyl carrier protein domain is mobile within the fatty acid synthase barrel, enabling it to visit successive catalytic sites; Saccharomyces cerevisiae [Gipson 2010]

Cloning:
- domain I with acetyl and malonyl transacetylase activity and beta-hydroxyacyl dehydratase activity; Gallus gallus [Chirala 1997]
- expressed in Saccharomyces cerevisiae oar1DELTA cells; Caenorhabditis elegans, Mycobacterium tuberculosis [Gurvitz 2009b, Gurvitz 2009c]
- expression in Escherichia coli; Mus musculus [Rittner 2018, Rittner 2019]
- full length cDNA, cDNA encoding domain I and cDNA encoding domains II and III; Homo sapiens [Jayakumar 1996]
- gene sequences; Anser sp. [Wakil 1983]
- individual overexpression of all components of fatty acid synthase in Escherichia coli Escherichia coli; Escherichia coli [Yu 2011]
- transacyclase domain; Rattus norvegicus [Rangan 1997]
- wild-type and mutant enzymes are expressed in Sf9 cells; Homo sapiens [Carlisle-Moore 2005]

Purification:
- 2 beta-ketoacyl reductase containing fragments after sequential proteolysis; Gallus gallus [Wong 1983]
- 680fold, erythrocyte enzyme immunologically not related to liver enzyme; Rattus norvegicus [Jenik 1979]
- 95% pure, transacyclase domain; Rattus norvegicus [Rangan 1997]
- domain I with acetyl and malonyl transacetylase activity and beta-hydroxyacyl dehydratase activity after expression in E. coli; Gallus gallus [Chirala 1997]
- FAS-A and FAS-B; Corynebacterium ammoniagenes [Stuible 1996]
- fusion protein with maltose-binding protein; Homo sapiens [Jayakumar 1996]
- homogeneity; Gallus gallus, Rattus norvegicus, Columba sp. [Muesing 1975]
- isolation of modified dimers containing independently mutated subunits; Rattus norvegicus [Joshi 1998]
- near homogeneity; Homo sapiens [Jayakumar 1995]
- partial; Columba sp. [Puri 1982]
- purification of 2 structurally related but functionally differentiated fatty acid synthases: FAS-A and FAS-B, homogeneity; Corynebacterium ammoniagenes [Stuible 1997]
- recombinant; Mycobacterium tuberculosis [Ngo 2007]

Renaturation:
- complete renaturation of enzyme inactivated by Zn2+ using dithiothreitol; Gallus gallus [Wang 2003a]
- reconstitution of fatty acid synthase using purified protein components. When all ketosynthases are present at 1 microM, the maximum rate of free fatty acid synthesis of the fatty acid synthase exceeds 100 microM/min. The steady-state turnover frequency is not significantly inhibited at high concentrations of any substrate or cofactor. Fatty acid synthase activity is saturated with respect to most individual protein components when their concentrations exceeded 1 microM. The exceptions are protein components FabI and FabZ, which increase fatty acid synthase activity up to concentrations of 10 microM, FabH and FabF, which decrease fatty acid synthase activity at concentrations higher than 1 microM, and holo-acyl carrier protein and TesA, which give maximum fatty acid synthase activity at 30 microM concentrations; Escherichia coli [Yu 2011]

Application:
- analysis (simple mass spectrometry-based assay that affords monitoring of FASN activity and its product specificity. Purified FASN is incubated with 13C-labeled malonyl-CoA, acetyl-CoA, and NADPH, at defined time points the reaction mixture is spiked with an internal non-esterified palmitic acid standard and extracted, and the extract is analyzed directly, without vacuum evaporation and chemical derivatization, by direct-infusion high-resolution mass spectrometry in negative ion mode. The assay supports essentially noise-free detection and absolute quantification of de novo synthetized 13C-labeled non-esterified fatty acids); Bos taurus [Topolska 2020]
- analysis (targeted liquid chromatography-mass spectroscopy method to directly measure endogenous levels of malonyl-CoA to drive a drug development structure-activity relationship screening cascade. The assay is amenable to multiplexing cellular endpoints, has a typical Z' of >0.6, and has high reproducibility of EC50 values); Homo sapiens [Hopcroft 2016]
- medicine (FAS could be a useful signal for early detection of ulcerative coliti); Homo sapiens [Consolazio 2006]
- medicine (FAS is a target for drug development against obesity and related diseases, and FAS inhibitors have antitumor activity); Homo sapiens [Asturias 2006]
- medicine (TRAMP mouse prostate adenocarcinoma cells show high enzyme expression and activity compared to nontransgenic littermates. Inhibition of enzyme expression and activity results in dose-dependent reduction in cell survival); Mus musculus [Pflug 2003]
- medicine (androgen-independent expression of enzyme in oral SSC cells, enzyme activity is necessary for their proliferation); Homo sapiens [Agostini 2004]
- medicine (anorectic effect of C75 is independent of its inhibition of enzyme in the hypothalamus); Rattus norvegicus [Rohrbach 2005]
- medicine (endogenously synthesized fatty acids do not fulfill a specific function in cancer cells. Cancer cells do not produce fatty acids that are different from those derived from exogenous palmitate, these fatty acids are esterified to the same lipid and phospholipid classes in the same proportions, and their distribution within neutral lipids is not different from untransformed cells. Anoxia increases glycolysis 2-3fold, with no concomitant increase in lipogenesis); Homo sapiens [Hopperton 2014]
- medicine (fatty acid synthase expression, which is upregulated in many human cancers, causes resistance to multiple anticancer drugs via inhibiting drug-induced ceramide production, caspase 8 activation, and apoptosis. Fatty acid synthase overexpression suppresses tumor necrosis factor-alpha production and nuclear factor-kappaB activation as well as drug-induced activation of neutral sphingomyelinase); Homo sapiens [Liu 2013]
- medicine (fatty acid synthase-dependent palmitoylation of epidermal growth factor receptor is required for epidermal growth factor receptor dimerization and kinase activation. Inhibition of fatty acid synthase or palmitoyl acyltransferases reduces the activity and down-regulated the levels of epidermal growth factor receptor, and sensitizes cancer cells to epidermal growth factor receptor tyrosine kinase inhibitors); Homo sapiens [Bollu 2015]
- medicine (in cancer cells, enzyme plays a major role in the synthesis of phospholipids partitioning into detergent-resistant membrane microdomains. Link between enzyme overexpression and dysregulation of membrane composition and functioning in tumor cells); Homo sapiens [Swinnen 2003]
- medicine (the enzyme is a potential therapeutic target to treat cancer and obesity. Acylphloroglucinol derivatives could be considered to be a promising class of FAS inhibitors); Gallus gallus [Na 2006]
- medicine (triclosan suppresses mammary carcinogenesis by inhibiting enzyme); Rattus norvegicus [Lu 2005]
- nutrition (animals fed with semipurified diets containing either 1% w/w corn oil or 10% each of beef tallow, corn oil, perilla oil, and fish oil. Enzyme activity is reduced in the polyunsaturated fat-fed group in the order of fish oil, perilla oil, and corn oil); Rattus norvegicus [Kim 2003]

References:
[Vagelos 1973] Vagelos, R.P. Acyl group transfer (acyl carrier protein) (1973), The Enzymes, 3rd Ed. (Boyer, P. D. , ed. ), 8, 155-199.
[Rangan 1997] Rangan, V.S.; Smith, S. Alteration of the substrate specificity of the malonyl-CoA/acetyl-CoA:acyl carrier protein S-acyltransferase domain of the multifunctional fatty acid synthase by mutation of a single arginine residue (1997), J. Biol. Chem., 272, 11975-11978.
[Rangan 1998] Rangan, V.S.; Joshi, A.K.; Smith, S. Fatty acid synthase dimers containing catalytically active beta-ketoacyl synthase or malonyl/acetyltransferase domains in only one subunit can support fatty acid synthesis at the acyl carrier protein domains of both subunits (1998), J. Biol. Chem., 273, 34949-34953.
[Puri 1982] Puri, R.N.; Porter, J.W. Isolation and partial purification of elastase-released peptide domains that contain the partial activities of pigeon liver fatty acid synthetase (1982), Biochem. Biophys. Res. Commun., 107, 1212-1218.
[Jenik 1979] Jenik, R.A.; Porter, J.W. Red blood cell fatty acid synthetase. Nonidentity with the enzyme from liver (1979), Int. J. Biochem., 10, 609-617.
[Stoops 1979] Stoops, J.K.; Ross, P.; Arslanian, M.J.; Aune, K.C.; Wakil, S.J. Physicochemical studies of the rat liver and adipose fatty acid synthetases (1979), J. Biol. Chem., 254, 7418-7426.
[McCarthy 1983] McCarthy, A.D.; Hardie, D.G. The multifunctional polypeptide chains of rabbit-mammary fatty-acid synthase. Stoichiometry of active sites and active-site mapping using limited proteolysis (1983), Eur. J. Biochem., 130, 185-193.
[Katiyar 1983] Katiyar, S.S.; Pan, D.; Porter, J.W. Inactivation of 3-oxoacyl synthetase activity of pigeon liver fatty acid synthetase by S-(4-bromo-2,3-dioxobutyl)-coenzyme A (1983), Eur. J. Biochem., 130, 177-184.
[Wakil 1983] Wakil, S.J.; Stoops, J.K.; Joshi, V.C. Fatty acid synthesis and its regulation (1983), Annu. Rev. Biochem., 52, 537-579.
[Muesing 1975] Muesing, R.A.; Porter, J.W. Fatty acid synthase from pigeon liver (1975), Methods Enzymol., 35, 45-49.
[Stoops 1981] Stoops, J.K.; Wakil, S.J. Animal fatty acid synthetase. A novel arrangement of the beta-ketoacyl synthetase sites comprising domains of the two subunits (1981), J. Biol. Chem., 256, 5128-5133.
[Mikkelsen 1985] Mikkelsen, J.; Hoejrup, P.; Hansen, H.F.; Hansen, J.K.; Knudsen, J. Evidence that the medium-chain acyltransferase of lactating-goat mammary-gland fatty acid synthetase is identical with the acetyl/malonyltransferase (1985), Biochem. J., 227, 981-985.
[Wong 1983] Wong, H.; Mattick, J.S.; Wakil, S.J. The architecture of the animal fatty acid synthetase. III. Isolation and characterization of beta-ketoacyl reductase (1983), J. Biol. Chem., 258, 15305-15311.
[Tsukamoto 1983] Tsukamoto, Y.; Wong, H.; Mattick, J.S.; Wakil, S.J. The architecture of the animal fatty acid synthetase complex. IV. Mapping of active centers and model for the mechanism of action (1983), J. Biol. Chem., 258, 15312-15322.
[Chirala 1997] Chirala, S.S.; Huang, W.Y.; Jayakumar, A.; Sakai, K.; Wakil, S.J. Animal fatty acid synthase: Functional mapping and cloning and expression of the domain I constituent activities (1997), Proc. Natl. Acad. Sci. USA, 94, 5588-5593.
[Jayakumar 1996] Jayakumar, A.; Huang, W.Y.; Raetz, B.; Chirala, S.S.; Wakil, S.J. Cloning and expression of the multifunctional human fatty acid synthase and its subdomains in Escherichia coli (1996), Proc. Natl. Acad. Sci. USA, 93, 14509-14514.
[Jayakumar 1995] Jayakumar, A.; Tai, M.H.; Huang, W.Y.; Al-Feel, W.; Hsu, M.; Abu-Elheiga, L.; Chirala, S.S.; Wakil, S.J. Human fatty acid synthase: properties and molecular cloning (1995), Proc. Natl. Acad. Sci. USA, 92, 8695-8699.
[Joshi 1998] Joshi, A.K.; Rangan, V.S.; Smith, S. Differential affinity labelling of the two subunits of the homodimeric animal fatty acid synthase allows isolation of heterodimers consisting of subunits that have been independently modified (1998), J. Biol. Chem., 273, 4937-4943.
[Stuible 1997] Stuible, H.P.; Meurer, G.; Schweizer, E. Heterologous expression and biochemical characterization of two functionally different type I fatty acid synthases from Brevibacterium ammoniagenes (1997), Eur. J. Biochem., 247, 268-273.
[Stuible 1996] Stuible, H.P.; Wagner, C.; Andreou, J.; Guter, G.; Haselmann, J.; Schweizer, E. Identification and functional differentiation of two type I fatty acid synthases in Brevibacterium ammoniagenes (1996), J. Bacteriol., 178, 4787-4793.
[Wagle 1999] Wagle, S.; Bui, A.; Ballard, P.L.; Shuman, H.; Gonzales, J.; Gonzales, L.W. Hormonal regulation and cellular localization of fatty acid synthase in human fetal lung (1999), Am. J. Physiol., 277, L381-L390.
[Wang 2003a] Wang, F.; Wang, X.; Liu, Y.; Tian, W.X.; Zhou, H.M. Inhibitive effect of zinc ion on fatty acid synthase from chicken liver (2003), Int. J. Biochem. Cell Biol., 35, 391-400.
[Witkowski 1996] Witkowski, A.; Joshi, S.; Smith, S. Fatty acid synthase: in vitro complementation of inactive mutants (1996), Biochemistry, 35, 10569-10575.
[Swinnen 2003] Swinnen, J.V.; Van Veldhoven, P.P.; Timmermans, L.; De Schrijver, E.; Brusselmans, K.; Vanderhoydonc, F.; Van de Sande, T.; Heemers, H.; Heyns, W.; Verhoeven, G. Fatty acid synthase drives the synthesis of phospholipids partitioning into detergent-resistant membrane microdomains (2003), Biochem. Biophys. Res. Commun., 302, 898-903.
[Witkowski 2004] Witkowski, A.; Joshi, A.K.; Smith, S. Characterization of the beta-carbon processing reactions of the mammalian cytosolic fatty acid synthase: role of the central core (2004), Biochemistry, 43, 10458-10466.
[Lu 2005] Lu, S.; Archer, M.C. Fatty acid synthase is a potential molecular target for the chemoprevention of breast cancer (2005), Carcinogenesis, 26, 153-157.
[Joshi 2003] Joshi, A.K.; Rangan, V.S.; Witkowski, A.; Smith, S. Engineering of an active animal fatty acid synthase dimer with only one competent subunit (2003), Chem. Biol., 10, 169-173.
[Rohrbach 2005] Rohrbach, K.W.; Han, S.; Gan, J.; O'Tanyi, E.J.; Zhang, H.; Chi, C.L.; Taub, R.; Largent, B.L.; Cheng, D. Disconnection between the early onset anorectic effects by C75 and hypothalamic fatty acid synthase inhibition in rodents (2005), Eur. J. Pharmacol., 511, 31-41.
[Kim 2003] Kim, H.; Choi, S.; Lee, H.J.; Lee, J.H.; Choi, H. Suppression of fatty acid synthase by dietary polyunsaturated fatty acids is mediated by fat itself, not by peroxidative mechanism (2003), J. Biochem. Mol. Biol., 36, 258-264.
[Asturias 2005] Asturias, F.J.; Chadick, J.Z.; Cheung, I.K.; Stark, H.; Witkowski, A.; Joshi, A.K.; Smith, S. Structure and molecular organization of mammalian fatty acid synthase (2005), Nat. Struct. Mol. Biol., 12, 225-232.
[Agostini 2004] Agostini, M.; Silva, S.D.; Zecchin, K.G.; Coletta, R.D.; Jorge, J.; Loda, M.; Graner, E. Fatty acid synthase is required for the proliferation of human oral squamous carcinoma cells (2004), Oral Oncol., 40, 728-735.
[Chirala 2003] Chirala, S.S.; Chang, H.; Matzuk, M.; Abu-Elheiga, L.; Mao, J.; Mahon, K.; Finegold, M.; Wakil, S.J. Fatty acid synthesis is essential in embryonic development: fatty acid synthase null mutants and most of the heterozygotes die in utero (2003), Proc. Natl. Acad. Sci. USA, 100, 6358-6363.
[Chakravarty 2004] Chakravarty, B.; Gu, Z.; Chirala, S.S.; Wakil, S.J.; Quiocho, F.A. Human fatty acid synthase: structure and substrate selectivity of the thioesterase domain (2004), Proc. Natl. Acad. Sci. USA, 101, 15567-15572.
[Pflug 2003] Pflug, B.R.; Pecher, S.M.; Brink, A.W.; Nelson, J.B.; Foster, B.A. Increased fatty acid synthase expression and activity during progression of prostate cancer in the TRAMP model (2003), Prostate, 57, 245-254.
[Carlisle-Moore 2005] Carlisle-Moore, L.; Gordon, C.R.; Machutta, C.A.; Miller, W.T.; Tonge, P.J. Substrate recognition by the human fatty-acid synthase (2005), J. Biol. Chem., 280, 42612-42618.
[Asturias 2006] Asturias, F.J. Mammalian fatty acid synthase: X-ray structure of a molecular assembly line (2006), ACS Chem. Biol., 1, 135-138.
[Consolazio 2006] Consolazio, A.; Alo, P.L.; Rivera, M.; Iacopini, F.; Paoluzi, O.A.; Crispino, P.; Pica, R.; Paoluzi, P. Overexpression of fatty acid synthase in ulcerative colitis (2006), Am. J. Clin. Pathol., 126, 113-118.
[Ngo 2007] Ngo, S.C.; Zimhony, O.; Chung, W.J.; Sayahi, H.; Jacobs, W.R.; Welch, J.T. Inhibition of isolated Mycobacterium tuberculosis fatty acid synthase I by pyrazinamide analogs (2007), Antimicrob. Agents Chemother., 51, 2430-2435.
[Na 2006] Na, M.; Jang, J.; Min, B.S.; Lee, S.J.; Lee, M.S.; Kim, B.Y.; Oh, W.K.; Ahn, J.S. Fatty acid synthase inhibitory activity of acylphloroglucinols isolated from Dryopteris crassirhizoma (2006), Bioorg. Med. Chem. Lett., 16, 4738-4742.
[Molle 2006] Molle, V.; Brown, A.K.; Besra, G.S.; Cozzone, A.J.; Kremer, L. The condensing activities of the Mycobacterium tuberculosis type II fatty acid synthase are differentially regulated by phosphorylation (2006), J. Biol. Chem., 281, 30094-30103.
[Maier 2006] Maier, T.; Jenni, S.; Ban, N. Architecture of mammalian fatty acid synthase at 4.5 A resolution (2006), Science, 311, 1258-1262.
[Gurvitz 2009b] Gurvitz, A. Caenorhabditis elegans F09E10.3 encodes a putative 3-oxoacyl-thioester reductase of mitochondrial type 2 fatty acid synthase FASII that is functional in yeast (2009), J. Biomed. Biotechnol., 2009, 235868.
[Gurvitz 2009c] Gurvitz, A. The essential mycobacterial genes, fabG1 and fabG4, encode 3-oxoacyl-thioester reductases that are functional in yeast mitochondrial fatty acid synthase type 2 (2009), Mol. Genet. Genomics, 282, 407-416.
[Antelo 2009] Antelo, L.; Schlipp, A.; Hof, C.; Eisfeld, K.; Berg, H.; Hornbogen, T.; Zocher, R.; Anke, H. The fatty acid synthase of the basidiomycete Omphalotus olearius is a single polypeptide (2009), Z. Naturforsch. C, 64, 244-250.
[Zeng 2011] Zeng, X.F.; Li, W.W.; Fan, H.J.; Wang, X.Y.; Ji, P.; Wang, Z.R.; Ma, S.; Li, L.L.; Ma, X.F.; Yang, S.Y. Discovery of novel fatty acid synthase (FAS) inhibitors based on the structure of ketoaceyl synthase (KS) domain (2011), Bioorg. Med. Chem. Lett., 21, 4742-4744.
[Pappenberger 2010] Pappenberger, G.; Benz, J.; Gsell, B.; Hennig, M.; Ruf, A.; Stihle, M.; Thoma, R.; Rudolph, M.G. Structure of the human fatty acid synthase KS-MAT didomain as a framework for inhibitor design (2010), J. Mol. Biol., 397, 508-519.
[Gipson 2010] Gipson, P.; Mills, D.J.; Wouts, R.; Grininger, M.; Vonck, J.; Kuehlbrandt, W. Direct structural insight into the substrate-shuttling mechanism of yeast fatty acid synthase by electron cryomicroscopy (2010), Proc. Natl. Acad. Sci. USA, 107, 9164-9169.
[Yu 2011] Yu, X.; Liu, T.; Zhu, F.; Khosla, C. In vitro reconstitution and steady-state analysis of the fatty acid synthase from Escherichia coli (2011), Proc. Natl. Acad. Sci. USA, 108, 18643-18648.
[Cui 2016] Cui, W.; Liang, Y.; Tian, W.; Ji, M.; Ma, X. Regulating effect of beta-ketoacyl synthase domain of fatty acid synthase on fatty acyl chain length in de novo fatty acid synthesis (2016), Biochim. Biophys. Acta, 1861, 149-155.
[Hopperton 2014] Hopperton, K.E.; Duncan, R.E.; Bazinet, R.P.; Archer, M.C. Fatty acid synthase plays a role in cancer metabolism beyond providing fatty acids for phospholipid synthesis or sustaining elevations in glycolytic activity (2014), Exp. Cell Res., 320, 302-310.
[Hopcroft 2016] Hopcroft, P.; Fisher, D. Development of a medium-throughput targeted LCMS assay to detect endogenous cellular levels of malonyl-CoA to screen fatty acid synthase inhibitors (2016), J. Biomol. Screen., 21, 111-116.
[Liu 2013] Liu, H.; Wu, X.; Dong, Z.; Luo, Z.; Zhao, Z.; Xu, Y.; Zhang, J.T. Fatty acid synthase causes drug resistance by inhibiting TNF-alpha and ceramide production (2013), J. Lipid Res., 54, 776-785.
[Bollu 2015] Bollu, L.R.; Katreddy, R.R.; Blessing, A.M.; Pham, N.; Zheng, B.; Wu, X.; Weihua, Z. Intracellular activation of EGFR by fatty acid synthase dependent palmitoylation (2015), Oncotarget, 6, 34992-35003.
[Rittner 2018] Rittner, A.; Paithankar, K.S.; Huu, K.V.; Grininger, M. Characterization of the polyspecific transferase of murine type I fatty acid synthase (FAS) and implications for polyketide synthase (PKS) engineering (2018), ACS Chem. Biol., 13, 723-732 .
[Topolska 2020] Topolska, M.; Martinez-Montanes, F.; Ejsing, C.S. Topolska, M.; Martixadnez-Montanes, F.; Ejsing, C. A simple and direct assay for monitoring fatty acid synthase activity and product-specificity by high-resolution mass spectrometry (2020), Biomolecules, 10, 118 .
[Rossini 2018] Rossini, E.; Gajewski, J.; Klaus, M.; Hummer, G.; Grininger, M. Analysis and engineering of substrate shuttling by the acyl carrier protein (ACP) in fatty acid synthases (FASs) (2018), Chem. Commun. (Camb.), 54, 11606-11609 .
[Rittner 2019] Rittner, A.; Paithankar, K.S.; Drexler, D.J.; Himmler, A.; Grininger, M. Probing the modularity of megasynthases by rational engineering of a fatty acid synthase Type I (2019), Protein Sci., 28, 414-428 .